Drug: Calcium levofolinate hydrate (JP19)
KEGG drug D11555
Also called: Levoleucovorin calcium pentahydrate; Calcium levofolinate pentahydrate; Isovorin (TN)

Properties
  Formula: C20H21N7O7. 5H2O. Ca
  Exact mass: 601.1657
  Mol weight: 601.58

Efficacy
  Antidote (antifolate), Antineoplastic (enhancer)

Diseases
  Osteosarcoma
  Colorectal cancer

Classification
  Anatomical Therapeutic Chemical (ATC) classification > V VARIOUS > V03 ALL OTHER THERAPEUTIC PRODUCTS > V03A ALL OTHER THERAPEUTIC PRODUCTS > V03AF Detoxifying agents for antineoplastic treatment > V03AF04 Calcium levofolinate
  USP drug classification > Antineoplastics > Antineoplastic Adjuncts/Mitigators > Levoleucovorin
  USP drug classification > Antineoplastics > Antineoplastics, Other > Antineoplastics, Miscellaneous > Levoleucovorin
  Therapeutic category of drugs in Japan > 3  Agents affecting metabolism > 39  Other agents affecting metabolism > 392  Antidotes > 3929  Others
  Drugs listed in the Japanese Pharmacopoeia > Chemicals

Comment
  Therapeutic category: 3929
  ATC code: V03AF04
  Chemical structure group: DG03003
  Product (DG03003): D04715<US> D11394<US> D11555<JP/US>

Cross-references
  CAS: 419573-16-3
  PubChem: 384585531
